Reaction: H2O + 5'-D-Phenylalanyl-2-bromo-5,6-dichloro-1-(beta-D-ribofuranosyl)benzimidazole <-> D-Phenylalanine + 2-Bromo-5,6-dichloro-1-(beta-D-ribofuranosyl)benzimidazole (SABIO-RK)

Sus scrofa: carboxylesterase (EC 3.1.1.1), Q29550. Source: Nucleoside ester prodrug substrate specificity of liver carboxylesterase (PMID 16223870).
  - 5'-D-Phenylalanyl-2-bromo-5,6-dichloro-1-(beta-D-ribofuranosyl)benzimidazole + H2O => 2-Bromo-5,6-dichloro-1-(beta-D-ribofuranosyl)benzimidazole + D-Phenylalanine; tissue liver; pH 7.4, 37 °C; concentration(5'-D-Phenylalanyl-2-bromo-5,6-dichloro-1-(beta-D-ribofuranosyl)benzimidazole) 7.8e-05 to 0.005 M, Vmax 2.667e-05 ± 3.5e-06 mol s^-1 g^-1, concentration(unknown compound) 0.044 mg/ml, kcat/Km(5'-D-Phenylalanyl-2-bromo-5,6-dichloro-1-(beta-D-ribofuranosyl)benzimidazole) 608.3 M^-1 s^-1, kcat 0.55 ± 0.07 s^-1, Km(5'-D-Phenylalanyl-2-bromo-5,6-dichloro-1-(beta-D-ribofuranosyl)benzimidazole) 0.0009 ± 0.00028 M